EC 4.1.3.26: 3-hydroxy-3-isohexenylglutaryl-CoA lyase

Reaction catalysed:
- 3-hydroxy-3-(4-methylpent-3-en-1-yl)glutaryl-CoA = 7-methyl-3-oxooct-6-enoyl-CoA + acetate
Other names: 3-hydroxy-3-(4-methylpent-3-en-1-yl)glutaryl-CoA acetate-lyase
Comments:
- Also acts on the hydroxy derivative of farnesoyl-CoA.
Class: Lyases (EC 4.-.-.-) > Carbon-carbon lyases (EC 4.1.-.-) > Oxo-acid-lyases (EC 4.1.3.-)
Rhea reactions: 3-hydroxy-3-(4-methylpent-3-en-1-yl)glutaryl-CoA = 7-methyl-3-oxooct-6-enoyl-CoA + acetate (RHEA:23084)
Cofactors recorded on its proteins: Mg(2+) (1), Mn(2+) (1)
Pathways recorded on its proteins:
- Metabolic intermediate metabolism; (S)-3-hydroxy-3-methylglutaryl-CoA degradation; acetoacetate from (S)-3-hydroxy-3-methylglutaryl-CoA (1)

Swiss-Prot proteins (1 in 1 organisms):
- Pseudomonas aeruginosa (strain ATCC 15692 / DSM 22644 / CIP 104116 / JCM 14847 / LMG 12228 / 1C / PRS 101 / PAO1): liuE (Q9I2A0)
